Organism: Caulobacter vibrioides (strain NA1000 / CB15N) (Caulobacter crescentus)

Member: Bifunctional protein GlmU, gene glmU (CCNA_02389), UniProt B8GYT1, EC 2.7.7.23, 2.3.1.157
  alpha-D-glucosamine 1-phosphate + acetyl-CoA = N-acetyl-alpha-D-glucosamine 1-phosphate + CoA + H(+) [RHEA:13725]
  N-acetyl-alpha-D-glucosamine 1-phosphate + UTP + H(+) = UDP-N-acetyl-alpha-D-glucosamine + diphosphate [RHEA:13509]
  Cofactors: Mg(2+)
  Location: Cytoplasm
  Function: Catalyzes the last two sequential reactions in the de novo biosynthetic pathway for UDP-N-acetylglucosamine (UDP-GlcNAc). The C-terminal domain catalyzes the transfer of acetyl group from acetyl coenzyme A to glucosamine-1-phosphate (GlcN-1-P) to produce N-acetylglucosamine-1-phosphate (GlcNAc-1-P), which is converted into UDP-GlcNAc by the transfer of uridine 5-monophosphate (from uridine 5-triphosphate), a reaction catalyzed by the N-terminal domain.
  Evidence for the pathway: by sequence model
Member: UDP-3-O-acylglucosamine N-acyltransferase, gene lpxD (CCNA_01990), UniProt B8GWR3, EC 2.3.1.191
  a UDP-3-O-[(3R)-3-hydroxyacyl]-alpha-D-glucosamine + a (3R)-hydroxyacyl-[ACP] = a UDP-2-N,3-O-bis[(3R)-3-hydroxyacyl]-alpha-D-glucosamine + holo-[ACP] + H(+) [RHEA:53836]
  Evidence for the pathway: by sequence model

Pathway: LPS lipid A biosynthesis (bacterial outer membrane biogenesis) in Caulobacter vibrioides (strain NA1000 / CB15N) (Caulobacter crescentus).
